Smpd2, sphingomyelin phosphodiesterase 2, neutral (Mus musculus)
============================================================

Lipid-related gene in the LIPID MAPS Proteome Database (LMP001565). Gene ID 20598. UniProt O70572.

Synonyms: AW108287; nSMase; nSMase1
Alternate names: sphingomyelin phosphodiesterase 2; N-SMase; lyso-PAF-PLC; neutral sphingomyelinase 1; lyso-platelet-activating factor-phospholipase C
Map Location: 10 B2 10
EC Number: 3.1.4.12
Summary: This gene encodes a protein with similarity to the human nSMase1 protein. In humans, the nSMase1 protein was initially identified as a sphingomyelinase based on sequence similarity between bacterial sphingomyelinases and a yeast protein. Subsequent studies showed that its biological function is less likely to be as a sphingomyelinase and instead as a lysophospholipase. [provided by RefSeq, Oct 2009]
Biophysicochemical Properties: pH dependence: Optimum pH is 6.5-7.5.;
Catalytic Activity: Sphingomyelin + H(2)O = N-acylsphingosine + phosphocholine.
Cofactor: Name=Mg(2+); Xref=ChEBI:CHEBI:18420;
Disruption Phenotype: Mice lacking Smpd2 and Smpd3 are completely devoid of neutral SMase activity but do not developed sphingomyelin storage abnormalities. {ECO:0000269 PubMed:15764706}.
Function: Converts sphingomyelin to ceramide. Hydrolyze 1-acyl-2- lyso-sn-glycero-3-phosphocholine (lyso-PC) and 1-O-alkyl-2-lyso- sn-glycero-3-phosphocholine (lyso-platelet-activating factor). The physiological substrate seems to be Lyso-PAF (By similarity). {ECO:0000250}.
Pathway: Lipid metabolism; sphingolipid metabolism.
Similarity: Belongs to the neutral sphingomyelinase family. {ECO:0000305}.
Subcellular Location: Membrane; Multi-pass membrane protein.
Tissue Specificity: Although widely expressed in all tissues examined, except the spleen, high enzymatic activity occurs only in the brain. {ECO:0000269 PubMed:9520418}.
KEGG pathways: Sphingolipid metabolism
BioCyc pathways: sphingomyelin metabolism
Reactome pathways: Ceramide signalling; Glycosphingolipid metabolism
GO function: metal ion binding (IEA); sphingomyelin phosphodiesterase activity (IMP)
GO process: ceramide biosynthetic process (IEA); response to mechanical stimulus (IEA)
GO component: caveola (IEA); integral component of membrane (IEA)
Domains: Endonuclease/exonuclease/phosphatase